Relations of Homo sapiens ATG101 in Comparative Toxicogenomics Database, through Pathway Commons

ATG101 is affected by 17beta-hydroxy-5alpha-androstan-3-one [PMID 29581250]; Arsenic [PMID 25304211]; Copper [PMID 24690739]; Delta(9)-tetrahydrocannabinol [PMID 29691375]; Lactic Acid [PMID 30851411]; N(alpha)-methyl-L-tryptophan [PMID 31054353]; Zinc deficiency [PMID 18593933]; aflatoxin B1 [PMID 30157460]; aristolochic acid A [PMID 33212167]; bisphenol A [PMID 30903817]; copper(II) sulfate [PMID 19549813]; cyclosporin A [PMID 20106945]; diazinon [PMID 22964155]; disulfiram [PMID 24690739]; paracetamol [PMID 29067470]; sunitinib [PMID 31533062]; trichostatin A [PMID 28542535]; trovafloxacin [PMID 33609687]; valproic acid [PMID 23179753, 25979313, 29154799].